Dimethylallyl diphosphate biosynthesis in Salmonella agona (strain SL483)

Class: Isoprenoid biosynthesis

Sub-pathway: dimethylallyl diphosphate from (2E)-4-hydroxy-3-methylbutenyl diphosphate
Step 1 of 1: 4-hydroxy-3-methylbut-2-enyl diphosphate reductase, gene ispH (SeAg_B0055), UniProt B5F728, EC 1.17.7.4
  isopentenyl diphosphate + 2 oxidized [2Fe-2S]-[ferredoxin] + H2O = (2E)-4-hydroxy-3-methylbut-2-enyl diphosphate + 2 reduced [2Fe-2S]-[ferredoxin] + 2 H(+) [RHEA:24488]
  dimethylallyl diphosphate + 2 oxidized [2Fe-2S]-[ferredoxin] + H2O = (2E)-4-hydroxy-3-methylbut-2-enyl diphosphate + 2 reduced [2Fe-2S]-[ferredoxin] + 2 H(+) [RHEA:24825]
  Cofactors: [4Fe-4S] cluster
  Function: Catalyzes the conversion of 1-hydroxy-2-methyl-2-(E)-butenyl 4-diphosphate (HMBPP) into a mixture of isopentenyl diphosphate (IPP) and dimethylallyl diphosphate (DMAPP). Acts in the terminal step of the DOXP/MEP pathway for isoprenoid precursor biosynthesis.
  Evidence for the pathway: by sequence model

Sub-pathway: dimethylallyl diphosphate from isopentenyl diphosphate
Step 1 of 1: Isopentenyl-diphosphate Delta-isomerase, gene idi (SeAg_B3195), UniProt B5F5G3, EC 5.3.3.2
  isopentenyl diphosphate = dimethylallyl diphosphate [RHEA:23284]
  Cofactors: Mg(2+), Mn(2+)
  Location: Cytoplasm
  Function: Catalyzes the 1,3-allylic rearrangement of the homoallylic substrate isopentenyl (IPP) to its highly electrophilic allylic isomer, dimethylallyl diphosphate (DMAPP).
  Evidence for the pathway: by sequence model
